Automatic matches of the figure's words to Homo sapiens gene names (unchecked): KEAP1, MAF, NQO1, HMOX1, GCLM
Automatic matches of the figure's words to Mus musculus gene names (unchecked): Keap1, Maf, Nqo1, Gclc, 106821731, Hmox1, Gclm

Caption: Mechanisms of Nrf2 signaling pathway regulating inflammation.
Paper: Clinical Research Progress of Small Molecule Compounds Targeting Nrf2 for Treating Inflammation-Related Diseases. Zhenzhen Zhai, et al. Antioxidants (Basel). 2022 Aug;11(8):1564. PMC9405369, F1
Pathway figure: Clinical Research Progress of Small Molecule Compounds Targeting Nrf2 for Treating Inflammation-Related Diseases
